Organism: Homo sapiens
Source: miRTarBase
Content: experimentally tested microRNA to target interactions; genes are those of the organism named

Repressed targets with strong evidence (3):
- A1BG (alpha-1-B glycoprotein): Luciferase reporter assay, qRT-PCR, Western blot (site CUGGCCCAUUGGCCAUAGUACUGUGCCUA, AUGAAAUCUAAAAUCCUGAAAUGUGCCUA); PMID 27475256
- SHC1 (SHC adaptor protein 1): Luciferase reporter assay, qRT-PCR, Western blot (site CCCCCAUGUUUAAACUUUGUGCCUU, CCCCCAUGUUUAAACUUUGAAGCUU); PMID 27475256
- CDK2 (cyclin dependent kinase 2): Luciferase reporter assay, qRT-PCR, Western blot (site GUUUGUAGCUCAUUAAAAAAAUGUGCCUA, GUUUGUAGCUCAUUAAAAAAAUGAAGCUA ); PMID 27475256

Weak evidence from HITS-CLIP, PMID 19536157 (8):
- CCDC59 (coiled-coil domain containing 59)
- HLX (H2.0 like homeobox)
- ZNF394 (zinc finger protein 394)
- TEDC1 (tubulin epsilon and delta complex 1)
- HLA-E (major histocompatibility complex, class I, E)
- LINC02693 (long independently transcribed non-coding RNA 2693)
- KREMEN1 (kringle containing transmembrane protein 1)
- TMEM184A (transmembrane protein 184A)

Weak evidence from HITS-CLIP, PMID 23313552 (6):
EEIG2, WRN, IKBKG, ITGA3, SELENOI, TRIOBP

Weak evidence from HITS-CLIP, PMID 23824327 (27):
- STX7 (syntaxin 7)
- WDR55 (WD repeat domain 55)
- ATP5F1A (ATP synthase F1 subunit alpha)
- C2CD2 (C2 calcium dependent domain containing 2)
- PPARGC1B (PPARG coactivator 1 beta)
- MVB12B (multivesicular body subunit 12B)
- POLR1B (RNA polymerase I subunit B)
- SLC7A14 (solute carrier family 7 member 14)
- VEZT (vezatin, adherens junctions transmembrane protein)
- HCAR2 (hydroxycarboxylic acid receptor 2)
- DNAH9 (dynein axonemal heavy chain 9)
- PRRG4 (proline rich and Gla domain 4)
- ATAT1 (alpha tubulin acetyltransferase 1)
- DPP9 (dipeptidyl peptidase 9)
- TMEM120B (transmembrane protein 120B)
- NNT (nicotinamide nucleotide transhydrogenase)
- NECAB1 (N-terminal EF-hand calcium binding protein 1)
- EMC3 (ER membrane protein complex subunit 3)
- R3HDM2 (R3H domain containing 2)
- UNC5B (unc-5 netrin receptor B)
- IPCEF1 (interaction protein for cytohesin exchange factors 1)
- DARS1 (aspartyl-tRNA synthetase 1)
- SH3BP2 (SH3 domain binding protein 2)
- GALNT17 (polypeptide N-acetylgalactosaminyltransferase 17)
- COL12A1 (collagen type XII alpha 1 chain)
- CAPZA2 (capping actin protein of muscle Z-line subunit alpha 2)
- OR7D2 (olfactory receptor family 7 subfamily D member 2)

Weak evidence from HITS-CLIP, PMID 24906430 (3):
- PLCE1 (phospholipase C epsilon 1)
- RNF149 (ring finger protein 149)
- INKA2 (inka box actin regulator 2)

Weak evidence from PAR-CLIP, PMID 20371350 (47):
PTBP3, GPATCH8, LRRC1, DDI2, CREBRF, PRIM1, NFIX, IFRD2, INO80D, TMED5, SLC35D4, CHSY1, ZNF449, ZNF678, CHEK2, PARP16, DGAT2, TMEM41A, GCC1, TSHZ1, SCOC, PTBP1, SNTB2, PPWD1, ZBED3,
PTPN14, ABITRAM, KAT7, NSD2, ENTR1, JADE3, AGO2, NBPF12, MARS2, SLC31A1, QKI, ABT1, PCCB, ZBTB33, ZWINT, SP1, SEC14L5, EIF4EBP1, IER5, SCAMP4, RIPK4, AKT3

Weak evidence from PAR-CLIP, PMID 21572407 (3):
- ADH5 (alcohol dehydrogenase 5 (class III), chi polypeptide)
- HOXB3 (homeobox B3)
- LCOR (ligand dependent nuclear receptor corepressor)

Weak evidence from PAR-CLIP, PMID 22012620 (6):
- G3BP1 (G3BP stress granule assembly factor 1)
- GMDS (GDP-mannose 4,6-dehydratase)
- MPLKIP (M-phase specific PLK1 interacting protein)
- RPS11 (ribosomal protein S11)
- SIGLEC10 (sialic acid binding Ig like lectin 10)
- SLC8A1 (solute carrier family 8 member A1)

Weak evidence from PAR-CLIP, PMID 22100165 (3):
- GLP2R (glucagon like peptide 2 receptor)
- RAB3GAP1 (RAB3 GTPase activating protein catalytic subunit 1)
- SDC1 (syndecan 1)

Weak evidence from PAR-CLIP, PMID 22291592 (9):
EIF3H, ZNF704, LTBP2, PLEKHG2, TBX15, SDE2, ACTRT3, CLOCK, EMP1

Weak evidence from PAR-CLIP, PMID 23446348 (6):
- SYPL1 (synaptophysin like 1)
- SLC16A1 (solute carrier family 16 member 1)
- GOLGA8J (golgin A8 family member J)
- CREBZF (CREB/ATF bZIP transcription factor)
- MGAT4A (alpha-1,3-mannosyl-glycoprotein 4-beta-N-acetylglucosaminyltransferase A)
- GOLGA8IP (golgin A8 family member I, pseudogene)

Weak evidence from PAR-CLIP, PMID 23592263 (16):
AGTRAP, AMOTL1, B4GALNT4, BTBD3, CCDC9B, GOLGA8A, GXYLT1, KSR2, LMNB2, MANBAL, MAP3K2, NEK7, NR3C1, SACK1H, TADA2B, ZBTB35

Weak evidence from PAR-CLIP, PMID 24398324 (3):
E2F6, PLEKHF2, TSC22D4

Weak evidence from PAR-CLIP, PMID 26701625 (14):
CLDND1, CRY2, LRRC58, NPTXR, PNPLA2, RBM23, RHOG, RUSF1, SBF1, SEC16A, SSU72, TOR4A, WASF2, ZBTB37

Weak evidence from PAR-CLIP, PMID 27292025 (8):
- C7 (complement C7)
- ERGIC1 (endoplasmic reticulum-golgi intermediate compartment 1)
- ERN1 (endoplasmic reticulum to nucleus signaling 1)
- FLCN (folliculin)
- NCAM2 (neural cell adhesion molecule 2)
- PHETA1 (PH domain containing endocytic trafficking adaptor 1)
- SELENON (selenoprotein N)
- YWHAB (tyrosine 3-monooxygenase/tryptophan 5-monooxygenase activation protein beta)

microRNA: hsa-miR-5582-5p
